# MiDAC complex subunits
Organism: Homo sapiens
Source: HGNC, mainclass

Members (4):
- DNTTIP1, HDAC1, HDAC2, MIDEAS